MetaCyc pathway: CMP-legionaminate biosynthesis I

11 reactions in ModelSEED biochemistry, ordered through shared intermediates.

1. rxn01485 | D-Glucosamine 1-phosphate 1,6-phosphomutase | D-Glucosamine1-phosphate <=> D-Glucosamine phosphate | EC 5.4.2.10; dG'0 -0.8 +/- 0.1 kcal/mol (openTECR)
2. rxn15064 | L-glutamine:D-fructose-6-phosphate isomerase (deaminating) | L-Glutamine + beta-D-Fructose 6-phosphate <=> L-Glutamate + D-Glucosamine phosphate | EC 2.6.1.16; dG'0 -6.0 +/- 0.7 kcal/mol (eQuilibrator)
3. rxn22644 | GDP-4-amino-4,6-dideoxy-alpha-D-N-acetylglucosamine aminotransferase | L-Glutamate + GDP-2-acetamido-2,6-dideoxy-alpha-D-xylo-hexos-4-ulose <=> 2-Oxoglutarate + GDP-4-amino-4,6-dideoxy-alpha-D-N-acetylglucosamine | dG'0 6.6 +/- 0.6 kcal/mol (eQuilibrator)
4. rxn22645 | GDP-4-amino-4,6-dideoxy-alpha-D-N-acetylglucosamine N-acetyltransferase | Acetyl-CoA + GDP-4-amino-4,6-dideoxy-alpha-D-N-acetylglucosamine <=> CoA + H+ + GDP-2,4-diacetamido-2,4,6-trideoxy-alpha-D-glucopyranose | dG'0 -6.0 +/- 0.5 kcal/mol (eQuilibrator)
5. rxn22646 | GDP-2,4-diacetamido-2,4,6-trideoxy-alpha-D-glucopyranose hydrolase/2-epimerase | H2O + GDP-2,4-diacetamido-2,4,6-trideoxy-alpha-D-glucopyranose => GDP + H+ + 2,4-diacetamido-2,4,6-trideoxy-D-mannopyranose | EC 3.2.1.-; dG'0 -5.1 +/- 0.6 kcal/mol (eQuilibrator)
6. rxn22647 | legionaminate synthase | H2O + Phosphoenolpyruvate + 2,4-diacetamido-2,4,6-trideoxy-D-mannopyranose => Phosphate + 5,7-diacetamido-3,5,7,9-tetradeoxy-D-glycero-D-galacto-nonulopyranosonic acid | EC 2.5.1.101; dG'0 -13.8 +/- 0.4 kcal/mol (eQuilibrator)
7. rxn22648 | CMP-legionaminate synthase | CTP + 5,7-diacetamido-3,5,7,9-tetradeoxy-D-glycero-D-galacto-nonulopyranosonic acid => PPi + CMP-legionaminate | EC 2.7.7.82
8. rxn22641 | glucosamine-1-phosphate guanylyltransferase | GTP + H+ + D-Glucosamine1-phosphate <=> PPi + GDP-D-glucosamine
9. rxn22642 | GDP-glucosamine N-acetyltransferase | Acetyl-CoA + GDP-D-glucosamine <=> CoA + H+ + GDP-N-acetyl-D-glucosamine | dG'0 -3.3 +/- 0.7 kcal/mol (eQuilibrator)
10. rxn22643 | NAD-dependent GDP-N-acetylglucosamine 4.6-dehydratase | NAD + H+ + GDP-N-acetyl-D-glucosamine <=> H2O + NADH + GDP-2-acetamido-2,6-dideoxy-alpha-D-xylo-hexos-4-ulose | dG'0 0.3 +/- 0.6 kcal/mol (eQuilibrator)
11. rxn47911 | unnamed reaction | GDP-N-acetyl-D-glucosamine => H2O + GDP-2-acetamido-2,6-dideoxy-alpha-D-xylo-hexos-4-ulose | dG'0 -13.2 +/- 0.5 kcal/mol (eQuilibrator)

Classes: CMP-legionaminate biosynthesis; CMP-sugar Biosynthesis; Sugar Nucleotide Biosynthesis; Sugar Biosynthesis; Carbohydrate Biosynthesis